Valine  leucine  and isoleucine metabolism in Salmonella enterica subsp. enterica serovar Typhimurium str. LT2
Subsystem of OptFlux repository model iRR1083, a genome-scale metabolic model of Salmonella enterica subsp. enterica serovar Typhimurium str. LT2. It holds 17 reactions and 20 genes.

reaction | equation | compartment | EC | gene rule | PMID
acetolactate synthase Also catalyzes ACHBS | H + 2 Pyruvate => S 2 Acetolactate + CO2 | cytosol | 2.2.1.6 | (ilvN [STM3795] and ilvB [STM3796]) or (ilvG [STM3901] and ilvM [STM3902]) or (ilvI [STM0116] and ilvH [STM0117]) | -
acetohydroxy acid isomeroreductase | S 2 Acetolactate + H + Nicotinamide adenine dinucleotide phosphate reduced => R 2 3 Dihydroxy 3 methylbutanoate + NADP+ | cytosol | 1.1.1.86 | ilvC [STM3909] | -
dihydroxy acid dehydratase 2 3 dihydroxy 3 methylbutanoate | R 2 3 Dihydroxy 3 methylbutanoate => 3 Methyl 2 oxobutanoate + H2O | cytosol | 4.2.1.9 | ilvD [STM3904] | -
2 isopropylmalate synthase | 3 Methyl 2 oxobutanoate + Acetyl CoA + H2O => 3 Carboxy 3 hydroxy 4 methylpentanoate + CoA + H | cytosol | 4.1.3.12 | leuA [STM0113] | -
2 isopropylmalate hydratase | 2 Isopropylmaleate + H2O <=> 3 Carboxy 3 hydroxy 4 methylpentanoate | cytosol | 4.2.1.33 | (STM0329 and STM0330) or (leuD [STM0110] and leuC [STM0111]) | -
valine transaminase | 2 Oxoglutarate + L Valine <=> 3 Methyl 2 oxobutanoate + L Glutamate | cytosol | 2.6.1.42 | ilvE [STM3903] | -
isoleucine transaminase | 2 Oxoglutarate + L Isoleucine <=> S 3 Methyl 2 oxopentanoate + L Glutamate | cytosol | 2.6.1.42 | ilvE [STM3903] | -
leucine transaminase irreversible | 4 Methyl 2 oxopentanoate + L Glutamate => 2 Oxoglutarate + L Leucine | cytosol | 2.6.1.42 | ilvE [STM3903] or tyrB [STM4248] | -
Leucyl tRNA synthetase | ATP + L Leucine + tRNA Leu HOX => AMP + L Leucyl tRNA Leu + Diphosphate | cytosol | 6.1.1.4 | leuS [STM0648] | -
Isoleucyl tRNA synthetase | ATP + L Isoleucine + tRNA Ile HOX => AMP + L Isoleucyl tRNA Ile + Diphosphate | cytosol | 6.1.1.5 | ileS [STM0046] | -
3 isopropylmalate dehydrogenase | 3 Carboxy 2 hydroxy 4 methylpentanoate + NAD+ => 3 Carboxy 4 methyl 2 oxopentanoate + H + Nicotinamide adenine dinucleotide reduced | cytosol | 1.1.1.85 | leuB [STM0112] | -
2 Oxo 4 methyl 3 carboxypentanoate decarboxylation | 3 Carboxy 4 methyl 2 oxopentanoate + H => 4 Methyl 2 oxopentanoate + CO2 | cytosol | 1.1.1.85 | leuB [STM0112] | -
3 isopropylmalate dehydratase | 3 Carboxy 2 hydroxy 4 methylpentanoate <=> 2 Isopropylmaleate + H2O | cytosol | 4.2.1.33 | (leuD [STM0110] and leuC [STM0111]) or (STM0329 and STM0330) | -
L threonine deaminase | L Threonine => 2 Oxobutanoate + Ammonium | cytosol | 4.3.1.19 | ilvA [STM3905] or tdcB [STM3244] | -
2 aceto 2 hydroxybutanoate synthase | 2 Oxobutanoate + H + Pyruvate => S 2 Aceto 2 hydroxybutanoate + CO2 | cytosol | 2.2.1.6 | (ilvN [STM3795] and ilvB [STM3796]) or (ilvG [STM3901] and ilvM [STM3902]) or (ilvI [STM0116] and ilvH [STM0117]) | -
ketol acid reductoisomerase 2 Aceto 2 hydroxybutanoate | S 2 Aceto 2 hydroxybutanoate + H + Nicotinamide adenine dinucleotide phosphate reduced => R 2 3 Dihydroxy 3 methylpentanoate + NADP+ | cytosol | 1.1.1.86 | ilvC [STM3909] | -
Dihydroxy acid dehydratase 2 3 dihydroxy 3 methylpentanoate | R 2 3 Dihydroxy 3 methylpentanoate => S 3 Methyl 2 oxopentanoate + H2O | cytosol | 4.2.1.9 | ilvD [STM3904] | -

Genes: ilvN, ilvB, ilvG, ilvM, ilvI, ilvH, ilvC, ilvD, ilvE, ileS, leuB, leuD, leuC, STM0329, STM0330, leuA, tyrB, leuS, ilvA, tdcB